Nabp1: innate immunity interactions
Curated in InnateDB. Organism: Mus musculus.

Nabp1 interacts with Irf8 (physical association; Nabp1 dna). chromatin immunoprecipitation array, macrophage, ascites, PMID 21731497